1-octadecanoylglycerol + (9Z)-octadecenoyl-CoA = 1-octadecanoyl-2-(9Z-octadecenoyl)-glycerol + CoA
Rhea reaction RHEA:38127

Left side:
- 1-octadecanoylglycerol [1-monostearoylglycerol]: CHEBI:75555; formula C21H42O4, charge 0; SMILES CCCCCCCCCCCCCCCCCC(=O)OCC(O)CO
- (9Z)-octadecenoyl-CoA [oleoyl-CoA(4−)]: CHEBI:57387; formula C39H64N7O17P3S, charge -4; SMILES CCCCCCCC/C=C\CCCCCCCC(=O)SCCNC(=O)CCNC(=O)[C@H](O)C(C)(C)COP(=O)([O-])OP(=O)([O-])OC[C@H]1O[C@@H](n2cnc3c(N)ncnc32)[C@H](O)[C@@H]1OP(=O)([O-])[O-]
Right side:
- 1-octadecanoyl-2-(9Z-octadecenoyl)-glycerol [1-stearoyl-2-oleoylglycerol]: CHEBI:75590; formula C39H74O5, charge 0; SMILES CCCCCCCC/C=C\CCCCCCCC(=O)OC(CO)COC(=O)CCCCCCCCCCCCCCCCC
- CoA [coenzyme A(4−)]: CHEBI:57287; formula C21H32N7O16P3S, charge -4; SMILES CC(C)(COP(=O)([O-])OP(=O)([O-])OC[C@H]1O[C@@H](n2cnc3c(N)ncnc32)[C@H](O)[C@@H]1OP(=O)([O-])[O-])[C@@H](O)C(=O)NCCC(=O)NCCS
Reaction SMILES (left to right): CCCCCCCCCCCCCCCCCC(=O)OCC(O)CO.CCCCCCCC/C=C\CCCCCCCC(=O)SCCNC(=O)CCNC(=O)[C@H](O)C(C)(C)COP(=O)([O-])OP(=O)([O-])OC[C@H]1O[C@@H](N2C=NC3=C2N=CN=C3N)[C@H](O)[C@@H]1OP(=O)([O-])[O-]>>CCCCCCCC/C=C\CCCCCCCC(=O)OC(CO)COC(=O)CCCCCCCCCCCCCCCCC.CC(C)(COP(=O)([O-])OP(=O)([O-])OC[C@H]1O[C@@H](N2C=NC3=C2N=CN=C3N)[C@H](O)[C@@H]1OP(=O)([O-])[O-])[C@@H](O)C(=O)NCCC(=O)NCCS
Status: approved, chemically balanced.
Specific form of: a 1-acylglycerol + an acyl-CoA = a 1,2-diacylglycerol + CoA (RHEA:39943)

Enzymes curated in Swiss-Prot (2 proteins, 2 organisms):
- Homo sapiens (Human): MOGAT2, 2-acylglycerol O-acyltransferase 2 (Q3SYC2; physiological direction left-to-right; curator inference; PMID:12621063)
- Mus musculus (Mouse): Mogat2, 2-acylglycerol O-acyltransferase 2 (Q80W94; physiological direction left-to-right; by similarity)

Literature: PMID:12621063
